Reactions with no subsystem in Candida albicans (part 3 of 17)
Subsystem of MirhakkakSchaeuble2021 - a Candida albicans genome-scale metabolic model reconstruction (BioModels MODEL2110210002), a genome-scale metabolic model of Candida albicans. It holds 3082 reactions and 770 genes.

- ATP + formate + tetrahydrofolate <-> ADP + phosphate + 10-Formyltetrahydrofolate in the cytosol. r0446YCM606R00943, encoded by MIS12 [CAALFM_CR00080WA] or MIS11 [CAALFM_CR07010WA].
- H2O + 5,10-methenyltetrahydrofolate <-> 10-Formyltetrahydrofolate in the cytosol. r0724YCM606R01655, encoded by MIS12 [CAALFM_CR00080WA] or MIS11 [CAALFM_CR07010WA].
- H2O + NADP(+) + 10-Formyltetrahydrofolate -> NADPH + CO2 + tetrahydrofolate in the cytosol. r262iLC915R00941, no gene assigned.
- 10-Formyltetrahydrofolate + UDP-4-amino-4-deoxy-beta-L-arabinopyranose <-> tetrahydrofolate + UDP-4-deoxy-4-formamido-beta-L-arabinopyranose in the cytosol. rxn07475, no gene assigned.
- tetrahydrofolate + S-Aminomethyldihydrolipoylprotein -> 5,10-methylenetetrahydrofolate + NH3 + Dihydrolipoylprotein in the cytosol. r0507YCM606R04125, encoded by GCV1 [CAALFM_C602500CA].
- 5,10-methylenetetrahydrofolate + dUMP -> dTMP + dihydrofolate in the cytosol. r1045YCM606R02101, encoded by CDC21 [CAALFM_C205190WA].
- ATP + dTMP -> ADP + dTDP in the cytosol. r0363YCM606R02094, encoded by CAALFM_C111790WA.
- ATP + dTDP -> ADP + dTTP in the cytosol. r0799YCM606R02093, encoded by YNK1 [CAALFM_C502890WA].
- uridine + dTTP -> UMP + dTDP in the cytosol. dTTP:uridine 5'-phosphotransferase, encoded by URK1 [CAALFM_C304220CA].
- UDP-N-acetyl-D-glucosamine + Dolichyl phosphate <-> UMP + N-Acetyl-D-glucosaminyldiphosphodolichol in the cytosol. UDP-N-acetyl-D-glucosamine:dolichyl-phosphate N-acetyl-D-glucosamine phosphotransferase, encoded by ALG7 [CAALFM_C207940CA].
- H2O + UMP -> phosphate + uridine in the cytosol. r0078YCM606R00963, encoded by PHO100 [CAALFM_C107430WA].
- UTP + uridine -> UDP + UMP in the cytosol. UTP:uridine 5'-phosphotransferase, encoded by URK1 [CAALFM_C304220CA].
- UDP-N-acetylmuramoyl-L-alanyl-D-glutamyl-6-carboxy-L-lysyl-D-alanyl-D-alanine + di-trans,octa-cis-undecaprenyl phosphate <-> UMP + N-acetylmuramoyl-L-alanyl-D-glutamyl-meso-2,6-diaminopimelyl-D-alanyl-D-alanine-diphosphoundecaprenol in the cytosol. UDPMurAc(oyl-L-Ala-D-gamma-Glu-L-Lys-D-Ala-D-Ala):undecaprenyl-, no gene assigned.
- UDPMurAc(oyl-L-Ala-D-gamma-Glu-L-Lys-D-Ala-D-Ala) + di-trans,octa-cis-undecaprenyl phosphate <-> UMP + MurAc(oyl-L-Ala-D-gamma-Glu-L-Lys-D-Ala-D-Ala)-diphospho-undecaprenol in the cytosol. UDPMurAc(oyl-L-Ala-D-gamma-Glu-L-Lys-D-Ala-D-Ala):undecaprenyl-, no gene assigned.
- ATP + UMP -> ADP + UDP in the cytosol. r1072YCM606R00158, encoded by URA6 [CAALFM_C104420CA].
- UDP-N-acetylmuramoyl-L-alanyl-D-glutamyl-6-carboxy-L-lysyl-D-alanyl-D-alanine + trans,octacis-decaprenyl phosphate <-> UMP + N-acetylmuramoyl-pentapeptide-diphospho-decaprenol in the cytosol. RXN11028MetaCyc, no gene assigned.
- 59.276 H2O + 59.276 ATP + 1e-06 NAD(+) + 0.006601 CoA + 1e-06 FAD + 0.046 AMP + 0.3018 L-glutamate + 0.2904 glycine + 0.2862 L-lysine + 0.2975 L-aspartate + 1e-06 glutathione + 0.0447 CMP + 0.02 sulfate + 0.1607 L-arginine + 0.1054 L-glutamine + 0.1854 L-serine + 0.0507 L-methionine + 0.0284 L-tryptophan + 0.1339 L-phenylalanine + 0.102 L-tyrosine + 0.8079 GDP-mannose + 0.0066 L-cysteine + 1e-06 tetrahydrofolate + 0.0599 UMP + 0.2964 L-leucine + 0.4588 L-alanine + 0.0663 L-histidine + 0.046 GMP + 0.1647 L-proline + 0.1017 L-asparagine + 0.2646 L-valine + 0.1914 L-threonine + 0.0024 dCMP + 0.00099 riboflavin + 0.0036 dAMP + 0.0024 dGMP + 0.0036 dTMP + 0.1927 L-isoleucine + 1e-06 3',5'-cyclic AMP + 0.0234 alpha,alpha-Trehalose + 0.0007 ergosterol + 0.0015 zymosterol + 1e-06 chitin + 1.1348 1,3-beta-D-Glucan -> 59.276 ADP + 59.305 phosphate + 0.8079 GDP in the cytosol. scerbiomasspseudoreaction, no gene assigned.
- 59.276 H2O + 59.276 ATP + 1e-06 NAD(+) + 1e-06 CoA + 1e-06 FAD + 0.0470618 AMP + 0.247794 L-glutamate + 0.384827 D-glucose + 0.288962 glycine + 0.202464 L-lysine + 0.232582 L-aspartate + 1e-06 glutathione + 0.0447053 CMP + 0.02 sulfate + 0.252518 L-arginine + 0.161022 L-glutamine + 0.322465 L-serine + 0.0916449 L-methionine + 0.0614051 L-tryptophan + 0.150798 L-phenylalanine + 0.113115 L-tyrosine + 0.0400789 sn-glycerol 3-phosphate + 1e-06 GDP-mannose + 0.0532207 L-cysteine + 1e-06 tetrahydrofolate + 0.0445345 UMP + 0.362353 L-leucine + 0.381912 L-alanine + 0.0981647 L-histidine + 0.947853 2-Acetamido-2-deoxy-D-glucose + 0.0533799 GMP + 0.243261 L-proline + 0.141387 L-asparagine + 0.254491 L-valine + 0.232759 L-threonine + 0.00767781 dCMP + 0.0261837 palmitate + 0.00099 riboflavin + 0.00714499 Ethanolamine phosphate + 0.00708721 dAMP + 0.00767781 dGMP + 0.00708721 dTMP + 0.193193 L-isoleucine + 1e-06 3',5'-cyclic AMP + 0.0135646 choline phosphate + 0.00824554 (9Z)-Octadecenoic acid + 1e-06 alpha,alpha-Trehalose + 0.00289338 stearate + 0.0605815 linoleate + 0.00701534 ergosterol + 0.00015366 myristate + 0.01049 (9Z,12Z,15Z)-Octadecatrienoic acid + 0.000137764 lignoceric acid + 0.000433639 palmitoleate -> 59.276 ADP + 59.305 phosphate in the cytosol. treebiomasspseudoreaction, no gene assigned.
- UDP-N-acetyl-D-glucosamine + N-acetylmuramoyl-pentapeptide-diphospho-decaprenol <-> UDP + N-acetylglucosamine--N-acetylmuramyl-(pentapeptide) pyrophosphoryl-decaprenol in the cytosol. RXN11029MetaCyc, no gene assigned.
- 2 N-acetylglucosamine--N-acetylmuramyl-(pentapeptide) pyrophosphoryl-decaprenol <-> a peptidoglycan dimer (mycobacteria) + omega, mono-trans,octa-cis-decaprenyl diphosphate in the cytosol. RXN11301MetaCyc, no gene assigned.
- 7 isopentenyl diphosphate + (2Z,6E)-farnesyl diphosphate <-> 7 diphosphate + omega, mono-trans,octa-cis-decaprenyl diphosphate in the cytosol. RXN11023MetaCyc, no gene assigned.
- UDP-N-acetyl-D-glucosamine + MurAc(oyl-L-Ala-D-gamma-Glu-L-Lys-D-Ala-D-Ala)-diphospho-undecaprenol <-> UDP + GlcNAc-(1->4)-Mur2Ac(oyl-L-Ala-gamma-D-Glu-L-Lys-D-Ala-D-Ala)-diphosphoundecaprenol in the cytosol. UDP-N-acetylglucosamine-N-acetylmuramyl-(pentapeptide)pyrophosphoryl-undecaprenol N-acetylglucosamine transferase, no gene assigned.
- UDP-N-acetyl-D-glucosamine + N-acetylmuramoyl-L-alanyl-D-glutamyl-meso-2,6-diaminopimelyl-D-alanyl-D-alanine-diphosphoundecaprenol <-> UDP + N-acetylmuramoyl-L-alanyl-D-glutamyl-meso-2,6-diaminopimelyl-D-alanyl-D-alanine-diphosphoundecaprenyl-N-acetylglucosamine in the cytosol. UDP-N-acetylglucosamine-N-acetylmuramyl-(pentapeptide)pyrophosphoryl-undecaprenol N-acetylglucosamine transferase, no gene assigned.
- GTP + uridine -> GDP + UMP in the cytosol. r1078YCM606R00968, encoded by URK1 [CAALFM_C304220CA].
- ITP + uridine -> IDP + UMP in the cytosol. ITP:uridine 5'-phosphotransferase, encoded by URK1 [CAALFM_C304220CA].
- ATP + IDP -> ADP + ITP in the cytosol. r0801YCM606R00722, encoded by YNK1 [CAALFM_C502890WA].
- ITP + D-fructose -> D-fructose 6-phosphate + IDP in the cytosol. ITP:D-fructose 6-phosphotransferase, encoded by HXK2 [CAALFM_CR04510WA].
- ATP + D-fructose 6-phosphate -> ADP + beta-D-fructose 2,6-bisphosphate in the cytosol. r0090YCM606, encoded by CAALFM_C102320CA or CAALFM_CR08550WA or PFK26 [CAALFM_C108950WA] or CAALFM_C111080WA.
- H2O + beta-D-fructose 2,6-bisphosphate -> phosphate + beta-D-fructofuranose 6-phosphate in the cytosol. R205ANIGERR02731, encoded by CAALFM_C102320CA or CAALFM_CR08550WA.
- D-xylulose 5-phosphate + D-erythrose 4-phosphate <-> D-glyceraldehyde 3-phosphate + beta-D-fructofuranose 6-phosphate in the cytosol. R30ANIGERR01830, encoded by TKL1 [CAALFM_C108320WA].
- D-glyceraldehyde 3-phosphate + sedoheptulose 7-phosphate <-> D-erythrose 4-phosphate + beta-D-fructofuranose 6-phosphate in the cytosol. R31ANIGERR01827, encoded by TAL1 [CAALFM_CR03720WA].
- H2O + phosphoenolpyruvate + D-erythrose 4-phosphate -> phosphate + 2-Dehydro-3-deoxy-D-arabino-heptonate 7-phosphate in the cytosol. r0020YCM606R01826, encoded by ARO3 [CAALFM_C202030WA] or ARO4 [CAALFM_C105110CA].
- 2-Dehydro-3-deoxy-D-arabino-heptonate 7-phosphate -> phosphate + 3-dehydroquinate in the cytosol. r0040YCM606R03083, encoded by ARO1 [CAALFM_C400890WA].
- 3-dehydroquinate -> H2O + 3-dehydroshikimate in the cytosol. r0039YCM606R03084, encoded by ARO1 [CAALFM_C400890WA] or DQD1 [CAALFM_C207260CA].
- 3-dehydroshikimate <-> H2O + 3,4-dihydroxybenzoate in the cytosol. R277ANIGERR01627, no gene assigned.
- oxygen + 3,4-dihydroxybenzoate -> 3-carboxy-cis,cis-muconate in the cytosol. Protocatechuate:oxygen 3,4-oxidoreductase (decyclizing), no gene assigned.
- 2-carboxy-5-oxo-2,5-dihydrofuran-2-acetate <-> 3-carboxy-cis,cis-muconate in the cytosol. 2-Carboxy-2,5-dihydro-5-oxofuran-2-acetate lyase (decyclizing), no gene assigned.
- 3,4-dihydroxybenzoate -> CO2 + catechol in the cytosol. 3,4-dihydroxybenzoate carboxy-lyase (catechol-forming);; Protocatechuate carboxy-lyase, no gene assigned.
- NADP(+) + trans-1,2-dihydrobenzene-1,2-diol <-> NADPH + catechol in the cytosol. trans-1,2-dihydrobenzene-1,2-diol:NADP+ oxidoreductase, no gene assigned.
- oxygen + catechol -> (2E,4E-2-hydroxy-6-oxohexa-2,4-dienoate in the cytosol. Catechol:oxygen 2,3-oxidoreductase (decyclizing), no gene assigned.
- H2O + NAD(+) + (2E,4E-2-hydroxy-6-oxohexa-2,4-dienoate <-> NADH + (2Z,4E)-2-hydroxyhexa-2,4-dienedioate in the cytosol. 2-hydroxymuconate semialdehyde:NAD+ 6-oxidoreductase, no gene assigned.
- NADH + oxygen + 4-hydroxybenzoate <-> H2O + NAD(+) + 3,4-dihydroxybenzoate in the cytosol. 4-hydroxybenzoate,NAD(P)H:oxygen oxidoreductase (3-hydroxylating), no gene assigned.
- H2O + NAD(+) + (25R)-3alpha,7alpha-dihydroxy-5beta-cholestan-26-al -> NADH + (25R)-3alpha,7alpha-dihydroxy-5-beta-cholestanate in the cytosol. 3alpha,7alpha-Dihydroxy-5beta-cholestan-26-al:NAD+ oxidoreductase, encoded by CAALFM_C100410CA or ALD5 [CAALFM_C202970CA] or CAALFM_C702010CA.
- ATP + CoA + (25R)-3alpha,7alpha-dihydroxy-5-beta-cholestanate -> diphosphate + AMP + (25R)-3alpha,7alpha-dihydroxy-5beta-cholestanoyl-CoA in the cytosol. 3alpha,7alpha-dihydroxy-5beta-cholestanate:CoA ligase (AMP-forming), no gene assigned.
- NADH + oxygen + 3-oxo-24-ethyl-cholest-4-ene <-> H2O + NAD(+) + 3-oxo-24-ethyl-26-hydroxy-cholest-4-ene in the cytosol. RXN12788MetaCyc, no gene assigned.
- NADH + oxygen + 3-hydroxy-trans-cinnamate <-> H2O + NAD(+) + 2,3-dihydroxy-trans-cinnamate in the cytosol. RXN10040MetaCyc, no gene assigned.
- NAD(+) + (3S)-Hydroxy-cis-octadec-9-enoyl-CoA -> NADH + 3-Oxo-cis-octadec-9-enoyl-CoA in the cytosol. ry142YCM606, no gene assigned.
- CoA + 3-Oxo-cis-octadec-9-enoyl-CoA -> acetyl-CoA + trans-hexadec-2-enoyl-CoA in the cytosol. ry154YCM606, no gene assigned.
- acetyl-CoA + 1-Alkyl-sn-glycero-3-phosphate <-> CoA + 2-Acetyl-1-alkyl-sn-glycero-3-phosphate in the cytosol. Acetyl-CoA:1-alkyl-sn-glycero-3-phosphate 2-O-acetyltransferase, no gene assigned.
- H2O + 2-Acetyl-1-alkyl-sn-glycero-3-phosphate <-> phosphate + 1-O-alkyl-2-acetyl-sn-glycerol in the cytosol. 1-Alkyl-2-acetyl-sn-glycero-3-phosphate phosphohydrolase, no gene assigned.
- CDP-choline + 1-O-alkyl-2-acetyl-sn-glycerol <-> CMP + 2-Acetyl-1-alkyl-sn-glycero-3-phosphocholine in the cytosol. CDP-choline:1-alkyl-2-acetylglycerol cholinephosphotransferase, no gene assigned.
- acetyl-CoA + L-methionine <-> CoA + N-alpha-acetyl-L-methionine in the cytosol. L-amino acid N-acyltransferase, encoded by ECM42 [CAALFM_C702150CA] or ARG2 [CAALFM_C105020CA].
- acetyl-CoA + spermidine -> CoA + N1-acetylspermidine in the cytosol. r2050YCM606, no gene assigned.
- H2O + oxygen + N1-acetylspermidine -> H2O2 + N-acetylputrescine + 3-aminopropanal in the cytosol. r0929YCM606, encoded by CAALFM_C402040WA or CBP1 [CAALFM_CR09270CA].
- H2O + oxygen + N-acetylputrescine -> H2O2 + NH3 + 4-acetamidobutanal in the cytosol. N-Acetylputrescine:oxygen oxidoreductase(deaminating)(flavin-containing), no gene assigned.
- H2O + NAD(+) + 4-acetamidobutanal -> NADH + 4-acetamidobutanoate in the cytosol. N4-Acetylaminobutanal:NAD+ oxidoreductase, encoded by CAALFM_C100410CA or ALD5 [CAALFM_C202970CA] or CAALFM_C702010CA.
- H2O + NAD(+) + 3-aminopropanal -> NADH + beta-alanine in the cytosol. r0172YCM606R00904, encoded by CAALFM_C100410CA or ALD5 [CAALFM_C202970CA] or CAALFM_C702010CA or CAALFM_CR04870CA.
- ATP + beta-alanine + (R)-pantoate -> diphosphate + AMP + (R)-pantothenate in the cytosol. r0843YCM606R02473, encoded by PAN6 [CAALFM_CR02580WA].
- ATP + (R)-pantothenate -> ADP + (R)-4'-phosphopantothenate in the cytosol. r1696AORYZAE, encoded by CAALFM_C602980CA.
- CTP + L-cysteine + (R)-4'-phosphopantothenate -> diphosphate + CMP + (R)-4'-Phosphopantothenoyl-L-cysteine in the cytosol. r1697AORYZAE, no gene assigned.
- (R)-4'-Phosphopantothenoyl-L-cysteine <-> CO2 + pantetheine 4'-phosphate in the cytosol. r0906YCM606R03269, encoded by CAALFM_CR00980CA.
- ATP + pantetheine 4'-phosphate -> diphosphate + dephospho-CoA in the cytosol. r0841YCM606R03035, encoded by CAALFM_C210060CA.
- ATP + dephospho-CoA -> ADP + CoA in the cytosol. r0334YCM606R00130, encoded by CAALFM_C505130CA.
- H2O + dephospho-CoA -> AMP + pantetheine 4'-phosphate in the cytosol. Dephospho-CoA nucleotidohydrolase, encoded by HAM1 [CAALFM_C503860WA].
- H2O + pantetheine <-> (R)-pantothenate + cysteamine in the cytosol. (R)-pantetheine amidohydrolase, no gene assigned.
- ATP + (R)-pantothenate -> ADP + D-4'-Phosphopantothenate in the cytosol. r0842YCM606R03018, encoded by CAALFM_C602980CA.
- ATP + L-cysteine + D-4'-Phosphopantothenate -> diphosphate + AMP + (R)-4'-Phosphopantothenoyl-L-cysteine in the cytosol. r1056iLC915R04230, encoded by CAALFM_C305760WA.
- CTP + L-cysteine + D-4'-Phosphopantothenate -> diphosphate + CMP + (R)-4'-Phosphopantothenoyl-L-cysteine in the cytosol. r0905YCM606R04231, no gene assigned.
- beta-alanine + (R)-pantolactone <-> (R)-pantothenate in the cytosol. RXN6401MetaCyc, no gene assigned.
- H2O + oxygen + N1-acetylspermidine <-> H2O2 + putrescine + 3-acetamidopropanal in the cytosol. N1-acetylspermidine:oxygen oxidoreductase (3-acetamidopropanal-forming), encoded by CAALFM_C402040WA or CBP1 [CAALFM_CR09270CA].
- 2 S-adenosyl-L-methionine + 5 putrescine -> 4 H2O + 2 5'-S-methyl-5'-thioadenosine + 4 spermidine in the cytosol. r524ANIDULANS, encoded by SPE3 [CAALFM_C206960WA].
- H2O + 5'-S-methyl-5'-thioadenosine <-> NH3 + S-methyl-5'-methylthioinosine in the cytosol. S-methyl-5'-thioadenosine amidohydrolase, no gene assigned.
- H2O + oxygen + N(1)-acetylspermine <-> H2O2 + spermidine + 3-acetamidopropanal in the cytosol. N1-acetylspermine:oxygen oxidoreductase (3-acetamidopropanal-forming), encoded by CAALFM_C402040WA or CBP1 [CAALFM_CR09270CA].
- putrescine + spermidine <-> trimethylenediamine + sym-homospermidine in the cytosol. Spermidine:putrescine 4-aminobutyltransferase (propane-1,3-diamine-forming), no gene assigned.
- H2O + oxygen + trimethylenediamine -> H2O2 + NH3 + 3-aminopropanal in the cytosol. r242iLC915R03139, encoded by AMO1 [CAALFM_C203120WA] or AMO2 [CAALFM_C206700WA].
- [eIF5A-precursor]-lysine + Dehydrospermidine <-> trimethylenediamine + N-(4-Aminobutylidene)-[eIF5A-precursor]-lysine in the cytosol. dehydrospermidine:[enzyme]-lysine N-4-aminobutylidenetransferase, no gene assigned.
- spermidine + [eIF5A-precursor]-lysine <-> trimethylenediamine + [eIF5A-precursor]-deoxyhypusine in the cytosol. Spermidine:eIF5A-lysine 4-aminobutyltransferase (propane-1,3-diamine-forming), no gene assigned.
- NADH + N-(4-Aminobutylidene)-[eIF5A-precursor]-lysine <-> NAD(+) + [eIF5A-precursor]-deoxyhypusine in the cytosol. [eIF5A-precursor]-deoxyhypusine:NAD+ oxidoreductase, no gene assigned.
- H2O + NAD(+) + (Z)-2-methyl-5-isopropylhexa-2,5-dienal <-> NADH + cis-2-Methyl-5-isopropylhexa-2,5-dienoic acid in the cytosol. cis-2-Methyl-5-isopropylhexa-2,5-dienal dehydrogenase, no gene assigned.
- ATP + CoA + cis-2-Methyl-5-isopropylhexa-2,5-dienoic acid <-> diphosphate + AMP + cis-2-Methyl-5-isopropylhexa-2,5-dienoyl-CoA in the cytosol. cis-2-Methyl-5-isopropylhexa-2,5-dienoate-CoA ligase, no gene assigned.
- H2O + cis-2-Methyl-5-isopropylhexa-2,5-dienoyl-CoA <-> 3-Hydroxy-2,6-dimethyl-5-methylene-heptanoyl-CoA in the cytosol. cis-2-Methyl-5-isopropylhexa-2,5-dienoyl-CoA hydro-lyase, no gene assigned.
- H2O + trans-2-Methyl-5-isopropylhexa-2,5-dienoyl-CoA <-> 3-Hydroxy-2,6-dimethyl-5-methylene-heptanoyl-CoA in the cytosol. trans-2-Methyl-5-isopropylhexa-2,5-dienoyl-CoA hydro-lyase, no gene assigned.
- NAD(+) + isocitrate -> NADH + CO2 + 2-oxoglutarate in the cytosol. r0658YCM606R00709, encoded by IDH1 [CAALFM_C109630WA] and IDH2 [CAALFM_C203080WA].
- oxygen + 2-oxoglutarate + 2,3-Dihydroflavone -> CO2 + succinate + Dihydroflavonol in the cytosol. flavanone,2-oxoglutarate:oxygen oxidoreductase (3-hydroxylating), no gene assigned.
- FAD + 2-hydroxyglutarate <-> 2-oxoglutarate + FADH2 in the cytosol. 2-Hydroxyglutarate:(acceptor) 2-oxidoreductase, no gene assigned.
- oxygen + 2-oxoglutarate + Protein N6-methyl-L-lysine -> CO2 + succinate + formaldehyde + Protein lysine in the cytosol. protein-N6-methyl-L-lysine,2-oxoglutarate:oxygen oxidoreductase, encoded by CAALFM_CR00750CA.
- H2O + (S)-nicotine <-> formaldehyde + nornicotine in the cytosol. RXN66101MetaCyc, no gene assigned.
- H2O + oxygen + methylamine <-> H2O2 + formaldehyde + NH3 in the cytosol. r240iLC915R06154, encoded by AMO1 [CAALFM_C203120WA] or AMO2 [CAALFM_C206700WA].
- formaldehyde + 2-(1,2-Dihydroxyethyl)-TPP -> thiamin diphosphate + glycerone in the cytosol. alpha,beta-Dihydroxyethyl-TPP:formaldehyde glycolaldehydetransferase, no gene assigned.
- ATP + thiamin diphosphate -> ADP + Thiamine triphosphate in the cytosol. r1035YCM606R00616, no gene assigned.
- thiamin diphosphate + 4-methyl-2-oxopentanoate -> CO2 + 3-Methyl-1-hydroxybutyl-ThPP in the cytosol. r177iLC915R07601, no gene assigned.
- 3-Methyl-1-hydroxybutyl-ThPP + Enzyme N6-(lipoyl)lysine <-> thiamin diphosphate + [Dihydrolipoyllysine-residue (2-methylpropanoyl)transferase] S-(3-methylbutanoyl)dihydrolipoyllysine in the cytosol. r178iLC915R07602, no gene assigned.
- H2O + thiamin diphosphate -> phosphate + TMP in the cytosol. r0518iAL1006R00615, encoded by CAALFM_C106800WA.
- H2O + TMP -> phosphate + thiamin in the cytosol. r1033YCM606R02135, encoded by CAALFM_C108780WA or PHO8 [CAALFM_C110430WA] or LTP1 [CAALFM_C108260CA] or PHO113 [CAALFM_CR02180WA] or PHO112 [CAALFM_CR02400WA].
- H2O + thiamin -> 4-amino-5-hydroxymethyl-2-methylpyrimidine + 5-(2-hydroxyethyl)-4-methylthiazole in the cytosol. r2065YCM606R02133, encoded by THI20 [CAALFM_C203370WA].
- ATP + 4-amino-5-hydroxymethyl-2-methylpyrimidine -> ADP + 4-amino-2-methyl-5-phosphomethylpyrimidine in the cytosol. r0561YCM606R03471, encoded by THI20 [CAALFM_C203370WA].
- ATP + 4-amino-2-methyl-5-phosphomethylpyrimidine -> ADP + 4-amino-2-methyl-5-diphosphomethylpyrimidine in the cytosol. r0903YCM606R04509, encoded by THI20 [CAALFM_C203370WA].
- 4-amino-2-methyl-5-diphosphomethylpyrimidine + 2-(2-carboxy-4-methylthiazol-5-yl)ethyl phosphate <-> CO2 + diphosphate + TMP in the cytosol. RXN12610MetaCyc, encoded by THI6 [CAALFM_C302860WA].
- 4-amino-2-methyl-5-diphosphomethylpyrimidine + 2-[(2R,5Z)-(2-carboxy-4-methylthiazol-5(2H)-ylidene]ethyl phosphate <-> CO2 + diphosphate + TMP in the cytosol. RXN12611MetaCyc, encoded by THI6 [CAALFM_C302860WA].
- 4-methyl-5-(2-phosphonooxyethyl)thiazole + 4-amino-2-methyl-5-diphosphomethylpyrimidine -> diphosphate + TMP in the cytosol. r1036YCM606R03223, encoded by THI6 [CAALFM_C302860WA].
- ATP + 5-(2-hydroxyethyl)-4-methylthiazole -> ADP + 4-methyl-5-(2-phosphonooxyethyl)thiazole in the cytosol. r0556YCM606R04448, encoded by THI6 [CAALFM_C302860WA].
- ATP + thiamin -> AMP + thiamin diphosphate in the cytosol. r1034YCM606R00619, encoded by CAALFM_C503840WA.
- 2-oxobutanoate + 2-(alpha-Hydroxyethyl)thiamine diphosphate <-> thiamin diphosphate + acetohydroxybutyrate in the cytosol. r323iLC915R04673, encoded by ILV2 [CAALFM_C302320WA].
- thiamin diphosphate + (R)-3-methyl-2-oxobutanoate -> CO2 + 2-Methyl-1-hydroxypropyl-ThPP in the cytosol. r175iLC915R07599, no gene assigned.
- NADPH + acetohydroxybutyrate -> NADP(+) + (2R,3R)-2,3-dihydroxy-3-methylpentanoate in the cytosol. r0669YCM606, encoded by ILV5 [CAALFM_C600870CA].
- NADPH + 3-Oxotetradecanoyl-[acp] <-> NADP(+) + (3R)-3-Hydroxytetradecanoyl-[acyl-carrier protein] in the cytosol. r1224AORYZAER04566, encoded by (FAS1 [CAALFM_C500190CA] and FAS2 [CAALFM_C304830CA]) or CAALFM_CR04240CA or CAALFM_CR00710CA.
- NADPH + oxygen + aflatoxin B1 <-> H2O + NADP(+) + Aflatoxin M1 in the cytosol. R09405, encoded by DIT2 [CAALFM_CR04630CA].
- NADP(+) + 11beta,21-Dihydroxy-3,20-oxo-5beta-pregnan-18-al <-> NADPH + 11beta,21-Dihydroxy-3,20-dioxo-4-pregnen-18-al in the cytosol. 11beta,21-Dihydroxy-3,20-oxo-5beta-pregnan-18-al:NADP+ delta4-oxidoreductase, no gene assigned.
- NADP(+) + 2,3-dihydroxy-3-methylbutanoate <-> NADPH + (2S)-2-hydroxy-2-methyl-3-oxobutanoate in the cytosol. ACETOLACTREDUCTOISOMRXNMetaCyc, encoded by ILV5 [CAALFM_C600870CA].
- NADPH + (2S)-2-hydroxy-2-methyl-3-oxobutanoate -> NADP(+) + (R)-2,3-dihydroxy-3-methylbutanoate in the cytosol. (R)-2,3-Dihydroxy-3-methylbutanoate:NADP+ oxidoreductase (isomerizing), encoded by ILV5 [CAALFM_C600870CA].
- NADP(+) + 1,2-Dihydronaphthalene-1,2-diol <-> NADPH + naphthalene-1,2-diol in the cytosol. 1,2-Dihydronaphthalene-1,2-diol dehydrogenase, no gene assigned.
- oxygen + naphthalene-1,2-diol <-> 2-hydroxychromene-2-carboxylate in the cytosol. naphthalene-1,2-diol:oxygen oxidoreductase, no gene assigned.
- trans-O-hydroxybenzylidenepyruvate <-> 2-hydroxychromene-2-carboxylate in the cytosol. 2-hydroxy-2H-chromene-2-carboxylate---(3E)-4-(2-hydroxyphenyl)-2-oxobut-3-enoate isomerase, no gene assigned.
- 2 H2O + NADP(+) + L-1-pyrroline-3-hydroxy-5-carboxylate -> NADPH + erythro-4-hydroxy-L-glutamic acid in the cytosol. L-1-Pyrroline-3-hydroxy-5-carboxylate:NADP+ oxidoreductase, encoded by PUT2 [CAALFM_C504880CA].
- NADPH + oxygen + 17alpha-Hydroxypregnenolone <-> H2O + NADP(+) + 17alpha,21-Dihydroxypregnenolone in the cytosol. 17alpha-Hydroxypregnenolone,hydrogen-donor:oxygen oxidoreductase (21-hydroxylating), no gene assigned.
- NADPH + oxygen + progesterone <-> H2O + NADP(+) + 17alpha-Hydroxy-4-pregnene-3,20-dione in the cytosol. progesterone 17-hydroxylase, no gene assigned.
- NADP(+) + 5beta-cholestan-3-one <-> NADPH + cholest-4-en-3-one in the cytosol. 5beta-Cholestan-3-one:NADP+ 4,5-oxidoreductase, no gene assigned.
- cholest-5-en-3-one <-> cholest-4-en-3-one in the cytosol. RXN12694MetaCyc, no gene assigned.
- NAD(+) + cholesterol <-> NADH + cholest-4-en-3-one in the cytosol. cholesterol:NAD+ 3-oxidoreductase;; cholest-4-en-3-one delta5-delat4-isomerase, no gene assigned.
- NADP(+) + 5alpha-cholestan-3-one <-> NADPH + cholest-4-en-3-one in the cytosol. 5alpha-cholestan-3-one:NADP+ delta4-oxidoreductase, no gene assigned.
- NADPH + 3-Oxostearoyl-[acp] <-> NADP(+) + 3-Hydroxyoctadecanoyl-[acp] in the cytosol. R639ANIGERR07763, encoded by FAS2 [CAALFM_C304830CA] or CAALFM_CR04240CA or CAALFM_CR00710CA.
- NADPH + 3-[(3aS,4S,7aS)-7a-methyl-1,5-dioxo-octahydro-1H-inden-4-yl]propanoyl-CoA <-> NADP(+) + 5-hydroxy-3-[(3aS,4S,5R,7aS)-7a-methyl-1,5-dioxo-octahydro-1H-inden-4-yl]propanoyl-CoA in the cytosol. RXN12747MetaCyc, no gene assigned.
- NADPH + oxygen + kaempferol <-> H2O + NADP(+) + quercetin in the cytosol. kaempferol,NADPH:oxygen oxidoreductase (3'-hydroxylating), no gene assigned.
- NADPH + cinnamaldehyde <-> NADP(+) + cinnamyl alcohol in the cytosol. cinnamyl-alcohol:NADP+ oxidoreductase, no gene assigned.
- NADP(+) + acetoacetate + coenzyme M <-> NADPH + CO2 + 2-oxopropyl-CoM in the cytosol. 2-mercaptoethanesulfonate,acetoacetate:NADP+ oxidoreductase (decarboxylating), no gene assigned.
- NADPH + Dihydrogeranylgeranyl diphosphate <-> NADP(+) + Tetrahydrogeranylgeranyl diphosphate in the cytosol. tetrahydrogeranylgeranyl-diphosphate:NADP+ oxidoreductase, encoded by DUS4 [CAALFM_C500290WA].
- NADP(+) + (R)-reticuline <-> NADPH + 1,2-dehydroreticulinium in the cytosol. (R)-reticuline:NADP+ oxidoreductase, no gene assigned.
- (S)-reticuline <-> 1,2-dehydroreticulinium in the cytosol. 1,2-dehydroreticuline synthase, no gene assigned.
- NADPH + 2 aquacobalamin <-> 2 H2O + NADP(+) + 2 vitamin B12 in the cytosol. cob(II)alamin:NADP+ oxidoreductase;; NADPH:aquacob(III)alamin oxidoreductase, no gene assigned.
- NADPH + 3-Iodo-L-tyrosine <-> NADP(+) + L-tyrosine + I- in the cytosol. RXN11330MetaCyc, no gene assigned.
- NADPH + oxygen + (+)-dihydrocarvone <-> H2O + NADP(+) + (4R,7R)-4-isopropenyl-7-methyloxepan-2-one in the cytosol. monocyclic monoterpene ketone monooxygenase, no gene assigned.
- NADP(+) + prostaglandin F2alpha <-> NADPH + prostaglandin D2 in the cytosol. (5Z,13E)-(15S)-9alpha,11alpha,15-trihydroxyprosta-5,13-dienoate:NADP+ 11-oxidoreductase, no gene assigned.
- NADP(+) + 11-epi-PGF2a <-> NADPH + prostaglandin D2 in the cytosol. 11-epi-Prostaglandin F2alpha:NADP+ 11-oxidoreductase, no gene assigned.
- NADPH + oxygen + 3-heptaprenyl-4-hydroxybenzoate <-> H2O + NADP(+) + 3,4-dihydroxy-5-all-trans-heptaprenylbenzoate in the cytosol. RXN9286MetaCyc, encoded by COQ6 [CAALFM_C103550CA] and CAALFM_C501290CA.
- NADPH + oxygen + 6-methoxy-3-methyl-2-all-trans-heptaprenyl-1,4-benzoquinol <-> H2O + NADP(+) + 3-demethylubiquinol-7 in the cytosol. RXN9228MetaCyc, encoded by CAALFM_C501290CA.
- H2O + NADP(+) + sinapaldehyde -> NADPH + sinapate in the cytosol. sinapoyl aldehyde:NADP oxidoreductase, no gene assigned.
- NADPH + oxygen + 4-nitrophenol <-> H2O + NADP(+) + 4-nitrocatechol in the cytosol. RXN14162MetaCyc, no gene assigned.
- NADP(+) + 5,6-Dihydro-5-fluorouracil -> NADPH + 5-fluorouracil in the cytosol. 5,6-dihydro-5-fluorouracil:NADP+ 5-oxidoreductase, no gene assigned.
- 2-Deoxy-D-ribose 1-phosphate + 5-fluorouracil <-> phosphate + 5-Fluorodeoxyuridine in the cytosol. 5-fluorodeoxyuridine:phosphate deoxy-alpha-D-ribosyltransferase, no gene assigned.
- ATP + 5-Fluorodeoxyuridine <-> ADP + 5-Fluorodeoxyuridine monophosphate in the cytosol. ATP:5-fluorodeoxyuridine 5'-phosphotransferase, no gene assigned.
- alpha-D-ribose 1-phosphate + 5-fluorouracil <-> phosphate + 5-fluorouridine in the cytosol. 5-fluorouridine:phosphate alpha-D-ribosyltransferase, no gene assigned.
- ATP + 5-fluorouridine -> ADP + 5-Fluorouridine monophosphate in the cytosol. ATP:5-fluorouridine 5'-phosphotransferase, encoded by URK1 [CAALFM_C304220CA].
- 5-fluorouracil + 5-Deoxy-alpha-D-ribose-1-phosphate -> phosphate + 5'-Deoxy-5-fluorouridine in the cytosol. 5'-deoxy-5-fluorouridine:phosphate deoxy-alpha-D-ribosyltransferase, no gene assigned.
- NADPH + 5-hydroxy-coniferaldehyde <-> NADP(+) + 5-hydroxy-coniferyl-alcohol in the cytosol. cinnamyl-alcohol:NADP+ oxidoreductase, no gene assigned.
- 2 H2O + NADP(+) + (S)-1-pyrroline-5-carboxylate -> NADPH + L-glutamate in the cytosol. L-1-Pyrroline-5-carboxylate:NAD+ oxidoreductase, encoded by PUT2 [CAALFM_C504880CA].
- H2O + 4-(L-gamma-glutamylamino)butanoate <-> L-glutamate + gamma-aminobutyrate in the cytosol. 4-(Glutamylamino)butanoate amidohydrolase, no gene assigned.
- L-glutamate + 4-aminobutanal -> 2-oxoglutarate + putrescine in the cytosol. putrescine:2-oxoglutarate aminotransferase, no gene assigned.
- oxygen + 2-oxoglutarate + gibberellin A1 -> CO2 + succinate + gibberellin A8 in the cytosol. (Gibberellin-1),2-oxoglutarate:oxygen oxidoreductase (2beta-hydroxylating), no gene assigned.
- gibberellin A8 -> GA8-catabolite in the cytosol. (gibberellin-1),2-oxoglutarate:oxygen oxidoreductase (2beta-hydroxylating), no gene assigned.
- 2 oxygen + 2 2-oxoglutarate + Protein N6,N6-dimethyl-L-lysine -> 2 CO2 + 2 succinate + 2 formaldehyde + Protein lysine in the cytosol. protein-N6,N6-dimethyl-L-lysine,2-oxoglutarate:oxygen oxidoreductase, encoded by CAALFM_CR00750CA.
- H2O + dichloromethane <-> formaldehyde + 2 HCl in the cytosol. dichloromethane chloride-lyase (adding H2O; chloride-hydrolysing; formaldehyde-forming), no gene assigned.
- 2-dehydropantoate <-> formaldehyde + (R)-3-methyl-2-oxobutanoate in the cytosol. 2-dehydropantoate formaldehyde-lyase (3-methyl-2-oxobutanoate-forming), encoded by CAALFM_C100510WA.
- 4-[(Hydroxymethyl)nitrosoamino]-1-(3-pyridinyl)-1-butanone <-> formaldehyde + 4-(Nitrosoamino)-1-(3-pyridinyl)-1-butanone in the cytosol. R09431, no gene assigned.
- glutathione + formaldehyde <-> S-hydroxymethylglutathione in the cytosol. r130AORYZAER06982, no gene assigned.
- NAD(+) + S-hydroxymethylglutathione -> NADH + S-formylglutathione in the cytosol. r129AORYZAER06983, encoded by FDH3 [CAALFM_CR10250CA].
- NADH + formaldehyde -> NAD(+) + Methanol in the cytosol. R59ANIGERR00605, no gene assigned.
- NAD(+) + prephenate -> NADH + CO2 + 3-(4-hydroxyphenyl)pyruvate in the cytosol. r662ANIDULANSR01728, no gene assigned.
- L-alanine + 3-(4-hydroxyphenyl)pyruvate <-> pyruvate + L-tyrosine in the cytosol. r2119YCM606R00734, encoded by AAT22 [CAALFM_C401200CA] or AAT21 [CAALFM_CR07620WA] or ARO8 [CAALFM_C200340CA] or HIS5 [CAALFM_C400650WA].
- sulfite + 3-mercaptopyruvate <-> pyruvate + thiosulfate in the cytosol. r668iLC915R03105, encoded by CAALFM_C209960WA.
- H2O + 2-Hydroxy-3-carboxybenzalpyruvate <-> pyruvate + 2-Hydroxyisophthalaldehydic acid in the cytosol. rxn04732, encoded by ACO2 [CAALFM_CR05790CA].
- pyruvate + L-histidine <-> L-alanine + imidazole-pyruvate in the cytosol. histidine-pyruvate aminotransferase, encoded by ARO9 [CAALFM_C405560CA].